Class: protein

Ligands:
Approved drug: boceprevir (inhibitor, inhibition; pIC50 5.4; sars-cov-2; PMID 32541865)
Approved drug: boceprevir (inhibitor, inhibition; pKi 5.9; sars-cov-2; PMID 32541865)
Approved drug: boceprevir (inhibitor, inhibition; pIC50 5.6-6.0; sars-cov; PMID 33524017)
Approved drug: ensitrelvir (inhibitor, inhibition; pIC50 7.9; sars-cov-2; PMID 35352927)
Approved drug: nirmatrelvir (inhibitor, inhibition; pKi 9.6; sars-cov-2; PMID 34726479)
Approved drug: nirmatrelvir (inhibitor, inhibition; pIC50 7.7; sars-cov-2; Value provided at a session by Dafydd Owen (Pfizer) at the ACS Spring 2021 meeting; not yet published)
Approved drug: nirmatrelvir (inhibitor, inhibition; pIC50 7.5; sars-cov-2; PMID 35142215)
3CL protease (Mpro) inhibitor M3 (inhibitor, inhibition; pIC50 7.9; sars-cov-2; PMID 34445763)
AB-343 (inhibitor, inhibition; pIC50 7.0; mers-cov; PMID 39577571)
AB-343 (inhibitor, inhibition; pIC50 8.1; sars-cov-2; PMID 39577571)
AB-343 (inhibitor, inhibition; pKi 8.6; sars-cov-2; PMID 39577571)
AB-343 (inhibitor, inhibition; pIC50 8.0; sars-cov; PMID 39577571)
AC1115 (inhibitor, inhibition; pIC50 7.8; sars-cov-2; PMID 38181791)
AC1115 (inhibitor, inhibition; pIC50 8.6; sars-cov-2; PMID 38181791)
AD05 (inhibitor, inhibition; pIC50 6.5; sars-cov-2; PMID 42160697)
ALG-097558 (inhibitor, inhibition; pIC50 7.7; sars-cov-2)
ASAP-0017445 (inhibitor, inhibition; pIC50 7.1; mers-cov)
ASAP-0017445 (inhibitor, inhibition; pIC50 8.7; sars-cov-2)
AVI8122 (inhibitor, inhibition; pKi 9.7; sars-cov-2; PMID 42461134)
AVI8122 (inhibitor, inhibition; pIC50 8.3; sars-cov-2; PMID 42461134)
AVI8122 (inhibitor, inhibition; pIC50 7.2; mers-cov; PMID 42461134)
CCF981 (inhibitor, inhibition; pIC50 7.2; sars-cov-2; PMID 34347470)
CCF981 (inhibitor, inhibition; pIC50 7.7; sars-cov; PMID 34347470)
CDD-1976 (inhibitor, inhibition; pKi 7.4; sars-cov-2; PMID 34426525)
CG-0988 (inhibitor, inhibition; pIC50 8.1; sars-cov-2)
CMX990 (inhibitor, inhibition; pIC50 7.6; sars-cov-2; PMID 38335279)
DAV-CRI-14a23e73-1 (inhibitor, inhibition; pIC50 6.3; sars-cov-2)
DNDI-6510 (inhibitor, inhibition; pEC50 7.1; sars-cov-2)
DNDI-6510 (inhibitor, inhibition; pIC50 6.5; sars-cov)
DNDI-6510 (inhibitor, inhibition; pIC50 6.8; sars-cov-2)
GC-373 (inhibitor, inhibition; pIC50 7.2; sars-cov; PMID 32855413)
GC-373 (inhibitor, inhibition; pIC50 7.4; sars-cov-2; PMID 34271072)
GC-373 (inhibitor, inhibition; pIC50 6.4; sars-cov-2; PMID 32855413)
GC-376 (inhibitor, inhibition; pIC50 7.4; sars-cov-2; PMID 34414360)
GC-376 (inhibitor, inhibition; pIC50 7.1; sars-cov-2; PMID 35142215)
GC-376 (inhibitor, inhibition; pIC50 6.4; sars-cov-2; PMID 34210738)
GC-376 (inhibitor, inhibition; pIC50 7.3; sars-cov; PMID 32855413)
GC-376 (inhibitor, inhibition; pIC50 6.7; sars-cov-2; PMID 32855413)
GC-376 (inhibitor, inhibition; pIC50 7.5; sars-cov-2; PMID 32541865)
GC-376 (inhibitor, inhibition; pIC50 7.4; sars-cov; PMID 34414360)
GDI-036 (inhibitor, inhibition; pIC50 7.7; sars-cov-2)
GRL-0496 (inhibitor, inhibition; pIC50 7.5; sars-cov; PMID 18796354)
GRL-0496 (inhibitor, inhibition; pIC50 7.3; sars-cov-2)
INSCoV-614 (1B) (inhibitor, inhibition; pIC50 7.2; sars-cov-2)
Jun10541R (inhibitor, inhibition; pKi 6.5; sars-cov-2; PMID 37482021)
MAT-POS-932d1078-3 (inhibitor, inhibition; pIC50 6.7; sars-cov-2)
MAT-POS-b3e365b9-1 (inhibitor, inhibition; pIC50 6.7; sars-cov-2; PMID 35434531)
MAT-POS-e194df51-1 (inhibitor, inhibition; pIC50 7.4; sars-cov-2; PMID 37943932)
MC12 (inhibitor, inhibition; pIC50 7.1; sars-cov-2; PMID 40644922)
MG-115 (inhibitor, inhibition; pIC50 5.2; sars-cov-2; PMID 32541865)
MG-132 (inhibitor, inhibition; pIC50 5.4; sars-cov-2; PMID 32541865)
MI-05 (inhibitor, inhibition; pIC50 7.9; sars-cov-2; PMID 33602867)
MI-06 (inhibitor, inhibition; pIC50 7.8; sars-cov-2; PMID 33602867)
MI-09 (inhibitor, inhibition; pIC50 7.8; sars-cov-2; PMID 33602867)
MI-11 (inhibitor, inhibition; pIC50 7.9; sars-cov-2; PMID 33602867)
MI-13 (inhibitor, inhibition; pIC50 7.9; sars-cov-2; PMID 33602867)
MI-14 (inhibitor, inhibition; pIC50 7.9; sars-cov-2; PMID 33602867)
MI-21 (inhibitor, inhibition; pIC50 8.1; sars-cov-2; PMID 33602867)
MI-23 (inhibitor, inhibition; pIC50 8.1; sars-cov-2; PMID 33602867)
MI-28 (inhibitor, inhibition; pIC50 8.0; sars-cov-2; PMID 33602867)
MI-30 (inhibitor, inhibition; pIC50 7.8; sars-cov-2; PMID 33602867)
MK-7845 (inhibitor, inhibition; pIC50 8.1; sars-cov-2; PMID 38365209)
ML1000 (inhibitor, inhibition; pIC50 7.5; sars-cov-2)
ML300 (inhibitor, inhibition; pIC50 5.3; sars-cov-2; PMID 34347470)
ML300 (inhibitor, inhibition; pIC50 5.4; sars-cov; PMID 24080461)
ML300 (inhibitor, inhibition; pIC50 5.3; sars-cov; PMID 34347470)
MP13 (inhibitor, inhibition; pIC50 7.5; sars-cov-2; PMID 32766582)
MPD2 (inhibitor, inhibition; pIC50 7.4; sars-cov-2; PMID 38608245)
MPI60 (inhibitor, inhibition; pIC50 7.7; sars-cov-2; PMID 37561993)
Mpro inhibitor 119 [PMID: 40186586] (inhibitor, inhibition; pIC50 7.8; sars-cov-2; PMID 40186586)
Mpro inhibitor 13b (inhibitor, inhibition; pIC50 6.9; sars-cov-2; PMID 36179320)
Mpro inhibitor 38a [PMID: 40186586] (inhibitor, inhibition; pIC50 6.8; sars-cov-2; PMID 40186586)
NK01-63 (inhibitor, inhibition; pIC50 7.8; sars-cov-2; PMID 35393402)
NVP-EGT710 (inhibitor, inhibition; pIC50 7.7; sars-cov-2)
NVP-EGT710 (inhibitor, inhibition; pIC50 8.3; sars-cov-2)
PET-UNK-29afea89-2 (inhibitor, inhibition; pIC50 7.1; sars-cov-2; PMID 35434531)
PF-00835231 (inhibitor, inhibition; pKi 8.4; sars-cov; PMID 33054210)
PF-00835231 (inhibitor, inhibition; pIC50 8.1; sars-cov-2; PMID 34271072)
PRD_002214 (inhibitor, inhibition; pIC50 5.1; sars-cov; PMID 16128623)
PRD_002214 (inhibitor, irreversible inhibition; sars-cov-2)
SY110 (inhibitor, inhibition; pIC50 7.8; sars-cov-2; PMID 36928316)
TG-0203770 (inhibitor, inhibition; pKi 7.2; sars-cov; PMID 19144641)
TG-0205221 (inhibitor, inhibition; pKi 7.3; sars-cov; PMID 16884309)
TG-0205221 (inhibitor, inhibition; pIC50 8.1; sars-cov-2; PMID 34271072)
TKB245 (inhibitor, inhibition; pIC50 8.1; sars-cov-2)
TPG-25-1 (inhibitor, inhibition; pIC50 7.5; sars-cov-2; PMID 39813204)
UAWJ248 (inhibitor, inhibition; pIC50 7.9; sars-cov-2; PMID 33158912)
UAWJ9-36-3 (inhibitor, inhibition; pIC50 7.3; sars-cov-2; PMID 34414360)
UAWJ9-36-3 (inhibitor, inhibition; pIC50 7.0; sars-cov; PMID 34414360)
WU-04 (inhibitor, inhibition; pKd 7.4; sars-cov-2; PMID 36844503)
WU-04 (inhibitor, inhibition; pIC50 7.3; sars-cov; PMID 36844503)
WU-04 (inhibitor, inhibition; pIC50 6.0; mers-cov)
WU-04 (inhibitor, inhibition; pIC50 7.1; sars-cov-2; PMID 36844503)
YH-53 (inhibitor, inhibition; pKi 8.2; sars-cov; PMID 23994330)
YH-53 (inhibitor, inhibition; pKi 7.5; sars-cov-2; PMID 34313428)
YH-53 (inhibitor, inhibition; pKi 7.8; sars-cov-2; PMID 33510133, 34528437)
YH-6 (inhibitor, inhibition; pIC50 8.4; sars-cov-2; PMID 36229406)
Z-AVLD-FMK (inhibitor, inhibition; pIC50 9.1; sars-cov-2; PMID 34198327)
Z-FA-FMK (inhibitor, inhibition; pIC50 4.9; sars-cov-2)
bofutrelvir (inhibitor, inhibition; pIC50 7.8; sars-cov-2; PMID 34271072)
bofutrelvir (inhibitor, inhibition; pIC50 7.3; sars-cov-2; PMID 32321856)
calpeptin (inhibitor, inhibition; pIC50 5.0; sars-cov-2; PMID 32541865)
compound 1 [PMID: 34210738] (inhibitor, inhibition; pIC50 6.8; sars-cov-2; PMID 34210738)
compound 1 [PMID: 40415551] (inhibitor, inhibition; pIC50 8.6; sars-cov-2; PMID 40415551)
compound 104 [WO2023245166] (inhibitor, inhibition; pIC50 7.1; sars-cov-2)
compound 10c [PMID: 35638577] (inhibitor, inhibition; pIC50 6.6; sars-cov-2)
compound 10c [PMID: 35638577] (inhibitor, inhibition; pIC50 6.5; mers-cov)
compound 10c [PMID: 39813204] (inhibitor, inhibition; pIC50 7.8; sars-cov-2; PMID 39813204)
compound 11b [PMID: 32321856] (inhibitor, inhibition; pIC50 7.6; sars-cov-2; PMID 34271072)
compound 11b [PMID: 32321856] (inhibitor, inhibition; pIC50 7.4; sars-cov-2; PMID 32321856)
compound 11r [PMID: 32045235] (inhibitor, inhibition; pIC50 6.7; sars-cov-2)
compound 13 [PMID: 33984473] (inhibitor, inhibition; pIC50 7.0; sars-cov-2; PMID 33984473)
compound 13b [PMID: 32198291] (inhibitor, inhibition; pIC50 6.2; sars-cov-2)
compound 14 [PMID: 33786375] (inhibitor, inhibition; pIC50 6.9; sars-cov-2; PMID 33786375)
compound 15 [PMID: 34438124] (inhibitor, inhibition; pIC50 7.1; sars-cov-2; PMID 34438124)
compound 15c [PMID: 34865476] (inhibitor, inhibition; pIC50 6.8; sars-cov-2; PMID 34865476)
compound 15c [PMID: 34865476] (inhibitor, inhibition; pIC50 7.3; mers-cov; PMID 34865476)
compound 15g {PMID: 34242027] (inhibitor, inhibition; pIC50 8.2; sars-cov-2; PMID 34242027)
compound 15l [PMID: 34242027] (inhibitor, inhibition; pIC50 7.7; sars-cov-2; PMID 34242027)
compound 15m [PMID: 34242027] (inhibitor, inhibition; pIC50 7.8; sars-cov-2; PMID 34242027)
compound 16 [PMID: 34408808] (inhibitor, inhibition; pIC50 7.2; sars-cov-2; PMID 34408808)
compound 16 [PMID: 40939708] (inhibitor, inhibition; pIC50 8.8; sars-cov-2; PMID 40939708)
compound 17 [PMID: 33655614] (inhibitor, inhibition; pKi 8.0; sars-cov-2; PMID 33655614)
compound 17 [PMID: 33655614] (inhibitor, inhibition; pIC50 8.1; sars-cov)
compound 17 [PMID: 33655614] (inhibitor, inhibition; pIC50 7.2; sars-cov-2; PMID 34271072)
compound 17 [PMID: 34408808] (inhibitor, inhibition; pIC50 7.2; sars-cov-2; PMID 34408808)
compound 18 [PMID: 40773370] (inhibitor, inhibition; pIC50 7.0-9.0; mers-cov)
compound 18 [PMID: 40773370] (inhibitor, inhibition; pIC50 7.0; sars-cov-2)
compound 18f [PMID: 41819156] (inhibitor, inhibition; pIC50 8.5; sars-cov-2; PMID 41819156)
compound 19 [PMID: 33786375] (inhibitor, inhibition; pIC50 7.4; sars-cov-2)
compound 19 [PMID: 34347470] (inhibitor, inhibition; pIC50 7.0; sars-cov-2; PMID 34347470)
compound 19 [PMID: 35142215] (inhibitor, inhibition; pKd 7.4; sars-cov-2; PMID 35142215)
compound 19 [PMID: 35142215] (inhibitor, inhibition; pIC50 7.1; sars-cov-2; PMID 35142215)
compound 21 [PMID: 33786375] (inhibitor, inhibition; pIC50 7.7; sars-cov-2; PMID 33786375)
compound 21 [PMID: 34347470] (inhibitor, inhibition; pIC50 7.2; sars-cov-2; PMID 34347470)
compound 21 [PMID: 34408808] (inhibitor, inhibition; pIC50 7.2; sars-cov-2)
compound 23 [PMID: 33786375] (inhibitor, inhibition; pIC50 7.6; sars-cov-2; PMID 33786375)
compound 25c [PMID: 23747811] (inhibitor, inhibition; pIC50 4.7; sars-cov; PMID 23747811)
compound 26 [PMID: 39453309] (inhibitor, inhibition; pIC50 8.2; sars-cov-2; PMID 39453309)
compound 26 [PMID: 39453309] (inhibitor, inhibition; pIC50 7.5; mers-cov; PMID 39453309)
compound 26 [PMID: 39453309] (inhibitor, inhibition; pKi 7.9; sars-cov-2; PMID 39453309)
compound 26 [PMID: 39453309] (inhibitor, inhibition; pIC50 8.4; sars-cov; PMID 39453309)
compound 28f [PMID: 40400488] (inhibitor, inhibition; pIC50 6.9; hcov-oc43; PMID 40400488)
compound 28f [PMID: 40400488] (inhibitor, inhibition; pIC50 6.7; sars-cov-2; PMID 40400488)
compound 2a [PMID: 34213885] (inhibitor, inhibition; pIC50 6.7; sars-cov-2; PMID 34213885)
compound 2c [PMID: 38953866] (inhibitor, inhibition; pIC50 6.4; mers-cov; PMID 38953866)
compound 2c [PMID: 38953866] (inhibitor, inhibition; pIC50 7.0; sars-cov-2; PMID 38953866)
compound 2i [PMID: 23245752] (inhibitor, inhibition; pIC50 7.0; sars-cov-2; PMID 34271072)
compound 2i [PMID: 23245752] (inhibitor, inhibition; pIC50 5.8; sars-cov; PMID 23245752)
compound 3 [PMID: 16884309] (inhibitor, inhibition; pIC50 6.5; sars-cov-2; PMID 34271072)
compound 3 [PMID: 16884309] (inhibitor, inhibition; pKi 6.2; sars-cov; PMID 16884309)
compound 30 [PMID: 41076627] (inhibitor, inhibition; pIC50 7.8; sars-cov-2; PMID 41076627)
compound 3d [PMID: 38953866] (inhibitor, inhibition; pIC50 7.7; mers-cov; PMID 38953866)
compound 3d [PMID: 38953866] (inhibitor, inhibition; pIC50 7.0; sars-cov-2; PMID 38953866)
compound 40 [PMID: 34347470] (inhibitor, inhibition; pIC50 6.8; sars-cov-2; PMID 34347470)
compound 451 [WO2021252644A1] (inhibitor, inhibition; pIC50 5.0-5.7; sars-cov-2)
compound 4d [PMID: 38746883] (inhibitor, inhibition; pIC50 5.3; sars-cov-2; PMID 38746883)
compound 5 [Zhang et al., 2021] (inhibitor, inhibition; pIC50 6.8; sars-cov-2)
compound 5a [PMID: 41246830] (inhibitor, inhibition; pIC50 6.1; mers-cov; PMID 41246830)
compound 5a [PMID: 41246830] (inhibitor, inhibition; pIC50 7.0; sars-cov; PMID 41246830)
compound 5a [PMID: 41246830] (inhibitor, inhibition; pIC50 6.8; sars-cov-2; PMID 41246830)
compound 5b [PMID: 41246830] (inhibitor, inhibition; pIC50 6.9; sars-cov-2; PMID 41246830)
compound 5b [PMID: 41246830] (inhibitor, inhibition; pIC50 7.1; sars-cov; PMID 41246830)
compound 6 [WO2022133588] (inhibitor, inhibition; pIC50 9.0; sars-cov-2)
compound 6e [PMID: 32747425] (inhibitor, inhibition; pIC50 6.8; sars-cov-2; PMID 32747425)
compound 6e [PMID: 32747425] (inhibitor, inhibition; pIC50 6.1; sars-cov; PMID 32747425)
compound 6j [PMID: 32747425] (inhibitor, inhibition; pIC50 6.3; sars-cov-2; PMID 32747425)
compound 6j [PMID: 32747425] (inhibitor, inhibition; pIC50 5.9; sars-cov; PMID 32747425)
compound 7d [PMID: 34528437] (inhibitor, inhibition; pKi 7.1; sars-cov-2; PMID 34528437)
compound 8 [PMID: 33655614] (inhibitor, inhibition; pKi 7.6; sars-cov-2; PMID 33655614)
compound 84 [PMID: 38753594] (inhibitor, inhibition; pIC50 8.5; sars-cov-2; PMID 38753594)
example 10 [WO2022129953] (inhibitor, inhibition; pKi 8.2; sars-cov-2)
example 100 [WO2022043374] (inhibitor, inhibition; pIC50 7.5; sars-cov)
example 100 [WO2022043374] (inhibitor, inhibition; pIC50 7.6; sars-cov-2)
example 18 [WO2022013684] (inhibitor, inhibition; pIC50 8.8; sars-cov-2)
example 37 [WO2022021841A1] (inhibitor, inhibition; pIC50 8.1; sars-cov-2)
example 4 [WO2017114509] (inhibitor, inhibition; pIC50 7.5; sars-cov-2; PMID 33872498)
example 45 [WO2022229458] (inhibitor, inhibition; pIC50 7.2; sars-cov-2)
example I-1 [WO2023283831] (inhibitor, inhibition; pIC50 6.7; sars-cov-2)
hematoxylin (inhibitor, inhibition; pIC50 6.7; sars-cov-2)
ibuzatrelvir (inhibitor, inhibition; pKi 8.5; sars-cov-2)
imocitrelvir (inhibitor, inhibition; pIC50 4.5; sars-cov; PMID 36336176)
imocitrelvir (inhibitor, inhibition; pIC50 4.3; sars-cov-2; PMID 36336176)
jobosic acid (inhibitor, inhibition; pIC50 4.5; sars-cov-2; PMID 38781491)
juglone (inhibitor, inhibition; pIC50 7.8; sars-cov-2; PMID 34438124)
leritrelvir (inhibitor, inhibition; pKi 8.1; sars-cov-2; PMID 38553607)
pomotrelvir (inhibitor, inhibition; pIC50 7.3; sars-cov; PMID 37800975)
pomotrelvir (inhibitor, inhibition; pKi 8.6; sars-cov-2; PMID 37800975)
pomotrelvir (inhibitor, inhibition; pIC50 7.6; sars-cov-2; PMID 37800975)
pomotrelvir (inhibitor, inhibition; pIC50 6.4; mers-cov; PMID 37800975)
ratutrelvir (inhibitor, inhibition; pIC50 7.4; sars-cov-2)
secutrelvir (inhibitor, inhibition; pIC50 9.4; sars-cov-2)
telaprevir (inhibitor, inhibition; pIC50 4.9; sars-cov-2; PMID 33373194)
walrycin B (inhibitor, inhibition; pIC50 6.6; sars-cov-2)
withaferin A (inhibitor, inhibition; pIC50 6.3; sars-cov-2; PMID 36098617)
withanone (inhibitor, inhibition; pIC50 5.7; sars-cov-2; PMID 36098617)
zevotrelvir (inhibitor, inhibition; pIC50 7.0; sars-cov-2)
CoV 3CLpro PROTAC 1 (binding; pIC50 4.7; sars-cov-2; PROTAC degrader; PMID 38352832)
CoV Mpro CRBN PROTAC 9 [US11530195] (binding; pIC50 7.0; sars-cov-2; PROTAC degrader)
CoV Mpro VHL PROTAC 9 [US11518759] (binding; pIC50 7.0; sars-cov-2; PROTAC degrader)
compound 1 [PMID: 36902093] (binding; pKi 5.6; sars-cov-2; PMID 36902093)

Target: CoV 3C-like (main) protease
Family: Coronavirus (CoV) proteins